Organism: Nostoc punctiforme (strain ATCC 29133 / PCC 73102)

Member: Glycogen synthase, gene glgA (Npun_F3799), UniProt B2J471, EC 2.4.1.21
  [(1->4)-alpha-D-glucosyl](n) + ADP-alpha-D-glucose = [(1->4)-alpha-D-glucosyl](n+1) + ADP + H(+) [RHEA:18189]
  Evidence for the pathway: by sequence model
Member: Glucose-1-phosphate adenylyltransferase, gene glgC (Npun_R6087), UniProt B2IUY3, EC 2.7.7.27
  alpha-D-glucose 1-phosphate + ATP + H(+) = ADP-alpha-D-glucose + diphosphate [RHEA:12120]
  Function: Involved in the biosynthesis of ADP-glucose, a building block required for the elongation reactions to produce glycogen. Catalyzes the reaction between ATP and alpha-D-glucose 1-phosphate (G1P) to produce pyrophosphate and ADP-Glc.
  Evidence for the pathway: by sequence model

Pathway: glycogen biosynthesis (glycan biosynthesis) in Nostoc punctiforme (strain ATCC 29133 / PCC 73102).
